# SFC, ADP-ribosylation factor GTPase-activating protein AGD3 (Arabidopsis thaliana)

Lipid-related gene in the LIPID MAPS Proteome Database (LMP009800). Gene ID 831171. UniProt Q5W7F2.

Synonyms: AGD3; ARF-GAP DOMAIN3; ASCULAR NETWORK DEFECTIVE 3; SCARFACE; SFC; T31B5.120; T31B5_120; VAN3
Function: GTPase-activating protein (GAP) for ADP ribosylation factor (ARF). Involved in the spatial control of provascular differentiation. Required for the formation of the normal pattern of continuous secondary veins. Involved in auxin signaling but not in polar auxin transport or in auxin responses. Required for PIN1 internalization in roots. {ECO:0000269 PubMed:10887076, ECO:0000269 PubMed:10887077, ECO:0000269 PubMed:15743878, ECO:0000269 PubMed:16698946}.
Induction: Up-regulated by auxin. {ECO:0000269 PubMed:15743878}.
Similarity: Contains 1 Arf-GAP domain. {ECO:0000255 PROSITE- ProRule:PRU00288}.
Similarity: Contains 1 BAR domain. {ECO:0000305}.
Similarity: Contains 1 PH domain. {ECO:0000255 PROSITE- ProRule:PRU00145}.
Similarity: Contains 3 ANK repeats. {ECO:0000255 PROSITE- ProRule:PRU00023}.
Subcellular Location: Golgi apparatus, trans-Golgi network {ECO:0000269 PubMed:15743878}.
Subunit: Homodimer. Interacts with DRP1A. {ECO:0000269 PubMed:15743878, ECO:0000269 PubMed:15923323}.
Tissue Specificity: Detected in roots, hypocotyls, cotyledons, leaves, siliques and shoot apical meristems. {ECO:0000269 PubMed:16698946}.
KEGG pathways: Endocytosis
GO function: ARF GTPase activator activity (IDA); phosphatidylinositol binding (IDA); zinc ion binding (IEA)
GO process: endocytosis (IMP); leaf morphogenesis (IMP); phloem or xylem histogenesis (IMP); positive regulation of GTPase activity (IDA); regulation of ARF GTPase activity (IEA); response to auxin (IMP); xylem and phloem pattern formation (IMP)
GO component: cytosol (IDA); plasma membrane (IDA); trans-Golgi network transport vesicle (IDA)
Domains: Ankyrin repeat; Ankyrin repeat-containing domain; Arf GTPase activating protein; Arfaptin homology (AH) domain/BAR domain; BAR domain; Pleckstrin homology domain; Pleckstrin homology-like domain